MNXR97909: L-erythro-4-Hydroxyglutamate:2-oxoglutarate aminotransferase 2, mitochondrial

Reaction: L-aspartate + 4-hydroxy-2-oxoglutarate = (4S)-4-hydroxy-L-glutamate + oxaloacetate
Mass and charge balanced.

The same reaction in each source database:
- BiGG EHGLAT2m (L-erythro-4-Hydroxyglutamate:2-oxoglutarate aminotransferase 2, mitochondrial): 4 Hydroxy 2 oxoglutarate C5H4O6 + L-Aspartate = L erythro 4 Hydroxyglutamate C5H8NO5 + Oxaloacetate
- VMH EHGLAT2m: erythro-4-hydroxy-L-glutamate(1-) + Oxaloacetate => L-aspartate + 4-hydroxy-2-oxoglutarate(2-)
